Organism: Salmonella arizonae (strain ATCC BAA-731 / CDC346-86 / RSK2980)

Sub-pathway: phosphatidate from CDP-diacylglycerol
Step 1 of 1: CDP-diacylglycerol pyrophosphatase, gene cdh (SARI_03579), UniProt A9MI48, EC 3.6.1.26
  a CDP-1,2-diacyl-sn-glycerol + H2O = a 1,2-diacyl-sn-glycero-3-phosphate + CMP + 2 H(+) [RHEA:15221]
  Location: Cell inner membrane; Single-pass membrane protein
  Evidence for the pathway: by sequence model

Pathway: CDP-diacylglycerol degradation (phospholipid metabolism) in Salmonella arizonae (strain ATCC BAA-731 / CDC346-86 / RSK2980).
